MNXR200564: reaction in the MetaNetX namespace

Reaction: a hydroxylated carboxylate (MNXM1136311) [side 1] = a hydroxylated carboxylate (MNXM1136311) [side 2]
Mass and charge balanced. Transport between compartments.
Compounds:
- a hydroxylated carboxylate (MNXM1136311; metacycM:Hydroxy-carboxylates)

The same reaction in each source database:
- MetaCyc RXN0-7243: a hydroxylated carboxylate [inside] <=> a hydroxylated carboxylate [outside]
